Fluphenazine
Cavia porcellus, Comparative Toxicogenomics Database, MeSH D005476

Fluphenazine binds to protein:
- DRD2 (PMID 6147851)
